Nfkb1 (MGI:MGI:97312)
GO-CAM causal activity model. Organism: Mus musculus.

Annotated activities:
- Nfkb1 has DNA binding; occurs in macrophage [direct assay: PMID 23980096]
- Nfkb1 has DNA binding; occurs in fibroblast [direct assay: PMID 10395695]
- Nfkb1 has DNA binding [direct assay: PMID 11976687]
- Nfkb1 has DNA-binding transcription repressor activity, RNA polymerase II-specific [sequence orthology: GO_REF:0000008]
- Nfkb1 has RNA polymerase II cis-regulatory region sequence-specific DNA binding [direct assay: PMID 15944286]
- Nfkb1 has RNA polymerase II cis-regulatory region sequence-specific DNA binding; input Gata3 [direct assay: PMID 16081776]
- Nfkb1 has RNA polymerase II cis-regulatory region sequence-specific DNA binding; occurs in granulocyte [direct assay: PMID 15845452]
- Nfkb1 has RNA polymerase II transcription regulatory region sequence-specific DNA binding [sequence orthology: PMID 7959007]
- Nfkb1 has chromatin binding; input Gsk3b; occurs in myoblast [direct assay: PMID 24434510]
- Nfkb1 has chromatin binding; input Capn1; occurs in mammary gland; part of mammary gland involution [direct assay: PMID 22555453]
- Nfkb1 has chromatin binding; input Ankrd2; occurs in diaphragm [direct assay: PMID 20442316]
- Nfkb1 has chromatin binding; input Ankrd2; occurs in myoblast [direct assay: PMID 24434510]
- Nfkb1 has chromatin binding; input Capn2; occurs in mammary gland; part of mammary gland involution [direct assay: PMID 22555453]
- Nfkb1 has identical protein binding; input Nfkb1 [physical interaction: PMID 15220916]
- Nfkb1 acts causally upstream of or within negative regulation of interleukin-12 production [direct assay: PMID 14568984]
- Nfkb1 acts causally upstream of or within positive regulation of transcription by RNA polymerase II (input Il13) [direct assay: PMID 19666510]
- Nfkb1 acts causally upstream of or within cellular response to cytokine stimulus [sequence orthology: PMID 19414010]
- Nfkb1 acts causally upstream of or within cellular response to lipopolysaccharide [sequence orthology: PMID 23776175]
- Nfkb1 acts causally upstream of or within lymph node development [author statement supported by traceable reference: PMID 10687308]
- Nfkb1 acts causally upstream of or within cellular response to dsRNA [mutant phenotype: PMID 24114535]
- Nfkb1 acts causally upstream of or within negative regulation of transcription by RNA polymerase II [sequence orthology: GO_REF:0000008]
- Nfkb1 acts causally upstream of or within cellular response to tumor necrosis factor [direct assay: PMID 24349514]
- Nfkb1 acts causally upstream of or within positive regulation of transcription by RNA polymerase II (input Bcl2a1d) [mutant phenotype: PMID 15728238]
- Nfkb1 acts causally upstream of or within positive regulation of transcription by RNA polymerase II [sequence orthology: PMID 19955433]
- Nfkb1 acts causally upstream of or within obsolete cellular response to organic cyclic compound [sequence orthology: PMID 19414010]
- Nfkb1 acts causally upstream of or within negative regulation of DNA-templated transcription [direct assay: PMID 14568984]
- Nfkb1 acts causally upstream of or within response to muscle stretch (occurs in diaphragm) [direct assay: PMID 20442316]
- Nfkb1 acts causally upstream of or within negative regulation of inflammatory response [mutant phenotype: PMID 18270204]
- Nfkb1 acts causally upstream of or within positive regulation of transcription by RNA polymerase II (input Gata3) [direct assay: PMID 16081776]
- Nfkb1 has protein binding; input Ankrd42 [physical interaction: PMID 20547855]
- Nfkb1 has protein binding; input Rel [physical interaction: PMID 15220916]
- Nfkb1 has sequence-specific DNA binding; occurs in metanephros [direct assay: PMID 19404405]
Other statements:
- Nfkb1 (located in cytoplasm) [direct assay: PMID 20060382]
- Nfkb1 (located in cytosol (part of thymocyte)) [direct assay: PMID 11931770]
- Nfkb1 (located in nucleus (part of macrophage)) [direct assay: PMID 15220916]
- Nfkb1 (located in nucleus (part of metanephros)) [direct assay: PMID 19404405]
- Nfkb1 (located in nucleus (part of thymocyte)) [direct assay: PMID 11931770]
- Nfkb1 (located in nucleus) [direct assay: PMID 12970181]